MNXR175917: tryptophan 5-halogenase

Reaction: FADH2 + H(+) + 5-chloro-L-tryptophan = FAD + chloride + L-tryptophan
Mass and charge balanced.
Compounds:
- FADH2 (MNXM1105762; chebi:58307), C27H33N9O15P2, charge -2, SMILES CC1=CC2=C(C=C1C)N(C[C@H](O)[C@H](O)[C@H](O)COP(=O)([O-])OP(=O)([O-])OC[C@H]1O[C@@H](N3C=NC4=C3N=CN=C4N)[C@H](O)[C@@H]1O)C1=C(N2)C(=O)NC(=O)N1
- H(+) (MNXM1; mnx:PROTON), H, charge 1, SMILES [H+]
- 5-chloro-L-tryptophan (MNXM8166; chebi:139332), C11H11ClN2O2, charge 0, SMILES [NH3+][C@@H](CC1=CNC2=C1C=C(Cl)C=C2)C(=O)[O-]
- FAD (MNXM1364149; chebi:57692), C27H33N9O15P2, charge 0, SMILES CC1=CC2=C(C=C1C)N(C[C@H](O)[C@H](O)[C@H](O)COP(=O)(O)OP(=O)(O)OC[C@H]1O[C@@H](N3C=NC4=C3N=CN=C4N)[C@H](O)[C@@H]1O)C1=NC(=O)NC(=O)C1=N2
- chloride (MNXM735978; chebi:17996), Cl, charge -1, SMILES [Cl-]
- L-tryptophan (MNXM741553; chebi:57912), C11H12N2O2, charge 0, SMILES [NH3+][C@@H](CC1=CNC2=C1C=CC=C2)C(=O)[O-]
EC numbers: 1.3.98.-

The same reaction in each source database:
- ModelSEED rxn21402 (tryptophan 5-halogenase; RXN-11104.c): FAD + L-Tryptophan + H+ + Cl- = FADH2 + 5-chloro-L-tryptophan
